Organism: Escherichia coli K-12 MG1655
General function: transcription, DNA-templated
Specific function: Plays a role in the positive regulation of NhaA.

Gene Ontology
Function: cytoplasm; DNA binding; regulation of transcription, DNA-templated; sequence-specific DNA binding transcription factor activity; transcription, DNA-templated

Protein: Transcriptional activator protein NhaR (nhaR, b0020, UniProt P0A9G2)